ModelSEED biochemistry: compounds

Dicyclohexyl phthalate (cpd10228): formula C20H26O4, charge 0, mass 330.0; SMILES O=C(OC1CCCCC1)c1ccccc1C(=O)OC1CCCCC1; InChIKey VOWAEIGWURALJQ-UHFFFAOYSA-N; KEGG C14529
HEMA (cpd10229): formula C6H10O3, charge 0, mass 130.0; SMILES C=C(C)C(=O)OCCO; InChIKey WOBHKFSMXKNTIM-UHFFFAOYSA-N; synonyms 2-Hydroxyethyl methacrylate; KEGG C14530
Silvex (cpd10231): formula C9H6Cl3O3, charge -1, mass 267.0; SMILES CC(Oc1cc(Cl)c(Cl)cc1Cl)C(=O)[O-]; InChIKey ZLSWBLPERHFHIS-UHFFFAOYSA-M; synonyms 2,4,5-TP; 2-(2,4,5-Trichlorophenoxy)propionic acid; Fenoprop; KEGG C14532
Pseudocumene (cpd10232): formula C9H12, charge 0, mass 120.0; SMILES Cc1ccc(C)c(C)c1; InChIKey GWHJZXXIDMPWGX-UHFFFAOYSA-N; synonyms 1,2,4-Trimethylbenzene; 1,2,4-trimethylbenzene; 1,2,5-trimethylbenzene; 1,3,4-trimethylbenzene; as-trimethylbenzene; asymmetrical trimethylbenzene; pseudocumol; psi-cumene; KEGG C14533; MetaCyc PSEUDOCUMENE
Durene (cpd10233): formula C10H14, charge 0, mass 134.0; SMILES Cc1cc(C)c(C)cc1C; InChIKey SQNZJJAZBFDUTD-UHFFFAOYSA-N; synonyms 1,2,4,5-Tetramethylbenzene; KEGG C14534
4-t-Butylbenzoic acid (cpd10234): formula C11H13O2, charge -1, mass 177.0; SMILES CC(C)(C)c1ccc(C(=O)[O-])cc1; InChIKey KDVYCTOWXSLNNI-UHFFFAOYSA-M; synonyms p-tert-Butylbenzoic acid; KEGG C14535
TMPTA (cpd10236): formula C15H20O6, charge 0, mass 296.0; SMILES C=CC(=O)OCC(CC)(COC(=O)C=C)COC(=O)C=C; InChIKey DAKWPKUUDNSNPN-UHFFFAOYSA-N; synonyms 2-Ethyl-2-(hydroxymethyl)-1,3-propanediol triacrylate; Trimethylolpropane triacrylate; KEGG C14537
TMPT (cpd10237): formula C18H26O6, charge 0, mass 338.0; SMILES C=C(C)C(=O)OCC(CC)(COC(=O)C(=C)C)COC(=O)C(=C)C; InChIKey OKKRPWIIYQTPQF-UHFFFAOYSA-N; synonyms 2-Ethyl-2(hydroxymethyl)-1,3-propanediol trimethacrylate; Trimethylolpropane trimethacrylate; KEGG C14538
Krm 1657 (cpd10238): formula C50H61N4O13, charge -1, mass 926.0; SMILES CCC[NH+]1CCN(c2cc([O-])c3nc4c5c6c7c(C)c([O-])c5c(=O)c(c-4oc3c2)NC(=O)/C(C)=C\C=C\[C@H](C)[C@H](O)[C@@H](C)[C@@H](O)[C@@H](C)[C@H](OC(C)=O)[C@H](C)[C@@H](OC)/C=C/O[C@@](C)(O7)C6=O)CC1; InChIKey KDFFQLYROXGQFM-VDPAUJFTSA-M; KEGG C14539
(R)-4'-Deoxyindenestrol (cpd10240): formula C18H18O, charge 0, mass 250.0; SMILES CCC1=C(c2ccccc2)[C@H](C)c2cc(O)ccc21; InChIKey JVJKQJFQEQRNRY-GFCCVEGCSA-N; KEGG C14541
(S)-4'-Deoxyindenestrol (cpd10241): formula C18H18O, charge 0, mass 250.0; SMILES CCC1=C(c2ccccc2)[C@@H](C)c2cc(O)ccc21; InChIKey JVJKQJFQEQRNRY-LBPRGKRZSA-N; KEGG C14542
(R)-5-Deoxyindenestrol (cpd10242): formula C18H18O, charge 0, mass 250.0; SMILES CCC1=C(c2ccc(O)cc2)[C@H](C)c2ccccc21; InChIKey CFWDRXXJJXLZOZ-GFCCVEGCSA-N; KEGG C14543
(S)-5-Deoxyindenestrol (cpd10243): formula C18H18O, charge 0, mass 250.0; SMILES CCC1=C(c2ccc(O)cc2)[C@@H](C)c2ccccc21; InChIKey CFWDRXXJJXLZOZ-LBPRGKRZSA-N; KEGG C14544
(S)-Indenestrol A (cpd10244): formula C18H18O2, charge 0, mass 266.0; SMILES CCC1=C(c2ccc(O)cc2)[C@@H](C)c2cc(O)ccc21; InChIKey BBOUFHMHCBZYJJ-NSHDSACASA-N; KEGG C14545
(R)-Indenestrol A (cpd10245): formula C18H18O2, charge 0, mass 266.0; SMILES CCC1=C(c2ccc(O)cc2)[C@H](C)c2cc(O)ccc21; InChIKey BBOUFHMHCBZYJJ-LLVKDONJSA-N; KEGG C14546
(S)-Indenestrol B (cpd10246): formula C18H18O2, charge 0, mass 266.0; SMILES CC[C@@H]1C(c2ccc(O)cc2)=C(C)c2cc(O)ccc21; InChIKey HJVFIQKBLPQQDY-HNNXBMFYSA-N; KEGG C14547
(R)-Indenestrol B (cpd10247): formula C18H18O2, charge 0, mass 266.0; SMILES CC[C@H]1C(c2ccc(O)cc2)=C(C)c2cc(O)ccc21; InChIKey HJVFIQKBLPQQDY-OAHLLOKOSA-N; KEGG C14548
Triphenylsilanol (cpd10248): formula C18H16OSi, charge 0, mass 276.0; SMILES O[Si](c1ccccc1)(c1ccccc1)c1ccccc1; InChIKey NLSXASIDNWDYMI-UHFFFAOYSA-N; synonyms Triphenylhydroxysilane; KEGG C14549
p-Nonylphenol (cpd10249): formula C15H24O, charge 0, mass 220.0; SMILES CCCCCCCCCc1ccc(O)cc1; InChIKey IGFHQQFPSIBGKE-UHFFFAOYSA-N; synonyms 4-Nonylphenol; 4-n-Nonylphenol; 4-nonylphenol; KEGG C14550; MetaCyc CPD-23326
Mestilbol (cpd10250): formula C19H22O2, charge 0, mass 282.0; SMILES CC/C(=C(/CC)c1ccc(OC)cc1)c1ccc(O)cc1; InChIKey CKMDPZMWUZDKAI-VHEBQXMUSA-N; synonyms Diethylstilbestrol monomethyl ether; KEGG C14551
11-Ketoetiocholanolone (cpd10251): formula C19H28O3, charge 0, mass 304.0; SMILES C[C@]12CC[C@@H](O)C[C@H]1CC[C@@H]1[C@@H]2C(=O)C[C@]2(C)C(=O)CC[C@@H]12; InChIKey IUNYGQONJQTULL-UKZLPJRTSA-N; synonyms 3alpha-Hydroxy-5beta-androstane-11,17-dione; KEGG C14552
11beta-Hydroxyetiocholanolone (cpd10252): formula C19H30O3, charge 0, mass 306.0; SMILES C[C@]12CC[C@@H](O)C[C@H]1CC[C@@H]1[C@@H]2[C@@H](O)C[C@]2(C)C(=O)CC[C@@H]12; InChIKey PIXFHVWJOVNKQK-DLAZEALESA-N; synonyms 3alpha,11beta-Dihydroxy-5beta-androstane-17-one; KEGG C14553
Percotol (cpd10253): formula C23H32O4, charge 0, mass 372.0; SMILES CC(=O)OCC(=O)[C@H]1CC[C@H]2[C@@H]3CC=C4CC(=O)CC[C@]4(C)[C@H]3CC[C@]12C; InChIKey HJMATBDGCKEHQI-ACXQXYJUSA-N; synonyms 21-Acetoxypregn-4-ene-3,20-dione; 21-acetoxypregn-4-ene-3,20-dione; Deoxycorticosterone acetate; cortexone acetate; decosteron; decosterone; deoxycorticosterone acetate; deoxycortone acetate; KEGG C14554; MetaCyc CPD-25827
11alpha-Hydroxy-17alpha-methyltestosterone (cpd10254): formula C20H30O3, charge 0, mass 318.0; SMILES C[C@]12CCC(=O)C=C1CC[C@@H]1[C@@H]2[C@H](O)C[C@@]2(C)[C@H]1CC[C@]2(C)O; InChIKey UBIBSXMTVJAYTQ-QMNUTNMBSA-N; synonyms 11alpha,17beta-Dihydroxy-17-methylandrost-4-en-3-one; KEGG C14555
8-Hydroxybenzo[a]pyrene (cpd10256): formula C20H12O, charge 0, mass 268.0; SMILES Oc1ccc2c(c1)cc1ccc3cccc4ccc2c1c34; InChIKey OWEZWMDNHHTXJU-UHFFFAOYSA-N; KEGG C14557
7-Hydroxybenzo[a]pyrene (cpd10257): formula C20H12O, charge 0, mass 268.0; SMILES Oc1cccc2c1cc1ccc3cccc4ccc2c1c34; InChIKey CNQAYISXCZTDQX-UHFFFAOYSA-N; KEGG C14558
5-Hydroxybenzo[a]pyrene (cpd10258): formula C20H12O, charge 0, mass 268.0; SMILES Oc1cc2cccc3ccc4c5ccccc5cc1c4c32; InChIKey ZQOKZAPJXRMEJW-UHFFFAOYSA-N; KEGG C14559
4-Hydroxybenzo[a]pyrene (cpd10259): formula C20H12O, charge 0, mass 268.0; SMILES Oc1cc2cc3ccccc3c3ccc4cccc1c4c23; InChIKey URKORCVBWWKYKY-UHFFFAOYSA-N; KEGG C14560
2,4,6-Triphenyl-1-hexene (cpd10260): formula C24H24, charge 0, mass 312.0; SMILES C=C(CC(CCc1ccccc1)c1ccccc1)c1ccccc1; InChIKey VTFWGFWAVPVIAA-UHFFFAOYSA-N; KEGG C14561
2,4-Diphenyl-1-butene (cpd10261): formula C16H16, charge 0, mass 208.0; SMILES C=C(CCc1ccccc1)c1ccccc1; InChIKey PWSZACWUDDFZMQ-UHFFFAOYSA-N; KEGG C14562
12-Hydroxybenzo[a]pyrene (cpd10262): formula C20H12O, charge 0, mass 268.0; SMILES Oc1cc2c3ccccc3cc3ccc4cccc1c4c32; InChIKey XWSLTTWKRKWHAT-UHFFFAOYSA-N; KEGG C14563
11-Hydroxybenzo[a]pyrene (cpd10263): formula C20H12O, charge 0, mass 268.0; SMILES Oc1cc2cccc3ccc4cc5ccccc5c1c4c32; InChIKey JATVWVYVLWEYNL-UHFFFAOYSA-N; KEGG C14564
10-Hydroxybenzo[a]pyrene (cpd10264): formula C20H12O, charge 0, mass 268.0; SMILES Oc1cccc2cc3ccc4cccc5ccc(c12)c3c45; InChIKey ANHMWNGBSJFXSA-UHFFFAOYSA-N; KEGG C14565
Diethyl adipate (cpd10265): formula C10H18O4, charge 0, mass 202.0; SMILES CCOC(=O)CCCCC(=O)OCC; InChIKey VIZORQUEIQEFRT-UHFFFAOYSA-N; synonyms Diethyl hexanedioate; KEGG C14566
Acetyleugenol (cpd10266): formula C12H14O3, charge 0, mass 206.0; SMILES C=CCc1ccc(OC(C)=O)c(OC)c1; InChIKey SCCDQYPEOIRVGX-UHFFFAOYSA-N; KEGG C14567
Sumiherb (cpd10267): formula C15H22BrNO, charge 0, mass 328.0; SMILES CC(C)(NC(=O)C(Br)C(C)(C)C)c1ccccc1; InChIKey WZDDLAZXUYIVMU-UHFFFAOYSA-N; synonyms (RS)-2-Bromo-N-(alpha,alpha-dimethylbenzyl)-3,3-dimethylbutyramide; 2-Bromo-3,3-dimethyl-N-(1-methyl-1-phenylethyl)butanamide; Bromobutide; KEGG C14568
4,4'-Thiobiphenyl (cpd10268): formula C12H9S2, charge -1, mass 216.0; SMILES [S-]c1ccc(-c2ccc(S)cc2)cc1; InChIKey VRPKUXAKHIINGG-UHFFFAOYSA-M; synonyms 4,4'-Biphenyldithiol; 4,4'-Dimercaptobiphenyl; KEGG C14569
Dimethyl adipate (cpd10269): formula C8H14O4, charge 0, mass 174.0; SMILES COC(=O)CCCCC(=O)OC; InChIKey UDSFAEKRVUSQDD-UHFFFAOYSA-N; synonyms Dimethyl hexanedioate; KEGG C14570
Dimepiperate (cpd10270): formula C15H21NOS, charge 0, mass 263.0; SMILES CC(C)(SC(=O)N1CCCCC1)c1ccccc1; InChIKey BWUPSGJXXPATLU-UHFFFAOYSA-N; synonyms S-1-Methyl-1-phenylethyl piperidine 1-carbothioate; KEGG C14571
2-Ethyltoluene (cpd10271): formula C9H12, charge 0, mass 120.0; SMILES CCc1ccccc1C; InChIKey HYFLWBNQFMXCPA-UHFFFAOYSA-N; synonyms 1-Ethyl-2-methylbenzene; o-Methylethylbenzene; KEGG C14572
PCB 126 (cpd10272): formula C12H5Cl5, charge 0, mass 324.0; SMILES Clc1ccc(-c2cc(Cl)c(Cl)c(Cl)c2)cc1Cl; InChIKey REHONNLQRWTIFF-UHFFFAOYSA-N; synonyms 3,3',4,4',5-Pentachlorobiphenyl; KEGG C14573
Chlorobenzilate (cpd10273): formula C16H14Cl2O3, charge 0, mass 324.0; SMILES CCOC(=O)C(O)(c1ccc(Cl)cc1)c1ccc(Cl)cc1; InChIKey RAPBNVDSDCTNRC-UHFFFAOYSA-N; synonyms Ethyl 2-hydroxy-2,2-bis(4-chlorophenyl)acetate; Ethyl-4,4'-dichlorobenzilate; KEGG C14574
Di-n-heptyl phthalate (cpd10274): formula C22H34O4, charge 0, mass 362.0; SMILES CCCCCCCOC(=O)c1ccccc1C(=O)OCCCCCCC; InChIKey JQCXWCOOWVGKMT-UHFFFAOYSA-N; KEGG C14575
6-Hydroxybenzo[a]pyrene (cpd10275): formula C20H12O, charge 0, mass 268.0; SMILES Oc1c2ccccc2c2ccc3cccc4ccc1c2c43; InChIKey MGTMTTGZMPDIQS-UHFFFAOYSA-N; KEGG C14576
Diisooctyl phthalate (cpd10276): formula C24H38O4, charge 0, mass 390.0; SMILES CC(C)CCCCCOC(=O)c1ccccc1C(=O)OCCCCCC(C)C; InChIKey IJFPVINAQGWBRJ-UHFFFAOYSA-N; KEGG C14577
Diisodecyl phthalate (cpd10277): formula C28H46O4, charge 0, mass 446.0; SMILES CC(C)CCCCCCCOC(=O)c1ccccc1C(=O)OCCCCCCCC(C)C; InChIKey ZVFDTKUVRCTHQE-UHFFFAOYSA-N; KEGG C14578
Meobal (cpd10278): formula C10H13NO2, charge 0, mass 179.0; SMILES CNC(=O)Oc1ccc(C)c(C)c1; InChIKey WCJYTPVNMWIZCG-UHFFFAOYSA-N; synonyms 3,4-Dimethylphenyl methylcarbamate; MPMC; Xylylcarb; KEGG C14579
Karphos (cpd10279): formula C13H16NO4PS, charge 0, mass 313.0; SMILES CCOP(=S)(OCC)Oc1cc(-c2ccccc2)on1; InChIKey SDMSCIWHRZJSRN-UHFFFAOYSA-N; synonyms Isoxathion; KEGG C14580
1,3-Diphenylpropane (cpd10280): formula C15H16, charge 0, mass 196.0; SMILES c1ccc(CCCc2ccccc2)cc1; InChIKey VEAFKIYNHVBNIP-UHFFFAOYSA-N; KEGG C14581
p-Diethylbenzene (cpd10282): formula C10H14, charge 0, mass 134.0; SMILES CCc1ccc(CC)cc1; InChIKey DSNHSQKRULAAEI-UHFFFAOYSA-N; synonyms 1,4-Diethylbenzene; KEGG C14583
Chlorobenside (cpd10283): formula C13H10Cl2S, charge 0, mass 268.0; SMILES Clc1ccc(CSc2ccc(Cl)cc2)cc1; InChIKey ZHLKXBJTJHRTTE-UHFFFAOYSA-N; synonyms 4-Chlorobenzyl 4-chlorophenyl sulfide; KEGG C14584
4-Chlorochalcone (cpd10284): formula C15H11ClO, charge 0, mass 242.0; SMILES O=C(/C=C/c1ccc(Cl)cc1)c1ccccc1; InChIKey ABGIIXRNMHUKII-DHZHZOJOSA-N; synonyms 3-(4-Chlorophenyl)-1-phenyl-2-propen-1-one; KEGG C14585
6alpha-Methylprogesterone (cpd10285): formula C22H32O2, charge 0, mass 328.0; SMILES CC(=O)[C@H]1CC[C@H]2[C@@H]3C[C@H](C)C4=CC(=O)CC[C@]4(C)[C@H]3CC[C@]12C; InChIKey GNFABWAPJFOZSF-KTORGGLSSA-N; synonyms 6alpha-Methylpregn-4-ene-3,20-dione; KEGG C14586
11alpha-Hydroxyandrosta-1,4-diene-3,17-dione (cpd10286): formula C19H24O3, charge 0, mass 300.0; SMILES C[C@]12C=CC(=O)C=C1CC[C@@H]1[C@@H]2[C@H](O)C[C@]2(C)C(=O)CC[C@@H]12; InChIKey ZHOLUHXKCIXGSR-GBHAUCNQSA-N; KEGG C14587
7alpha-Methyltestosterone (cpd10287): formula C20H30O2, charge 0, mass 302.0; SMILES C[C@@H]1C=C2CC(=O)CC[C@]2(C)[C@H]2CC[C@]3(C)[C@@H](O)CC[C@H]3[C@H]12; InChIKey ATHXJJBGDYIFLL-UQYBFTDGSA-N; synonyms 17beta-Hydroxy-7alpha-methylandrost-4-en-3-one; KEGG C14588
4,4'-Dinitrodibenzyl (cpd10288): formula C14H12N2O4, charge 0, mass 272.0; SMILES O=[N+]([O-])c1ccc(CCc2ccc([N+](=O)[O-])cc2)cc1; InChIKey BSNKHEKTRWNNAC-UHFFFAOYSA-N; synonyms 1,2-Bis(4-nitrophenyl)ethane; KEGG C14589
6-Dehydroestradiol (cpd10289): formula C18H22O2, charge 0, mass 270.0; SMILES C[C@]12CC[C@@H]3c4ccc(O)cc4C=C[C@H]3[C@@H]1CC[C@@H]2O; InChIKey VVLCELUSWGWMSW-ZBRFXRBCSA-N; synonyms Estra-1,3,5(10),6-tetraen-3,17beta-diol; KEGG C14590
Pyridarone (cpd10290): formula C13H9NO, charge 0, mass 195.0; SMILES c1ccc2oc(-c3ccncc3)cc2c1; InChIKey LGTULKCVKOMQDR-UHFFFAOYSA-N; synonyms 4-(2-Benzofuranyl)pyridine; KEGG C14591